EC 2.1.1.320: type II protein arginine methyltransferase (BRENDA) (part 1 of 2)
Reaction: 2 S-adenosyl-L-methionine + [protein]-L-arginine = 2 S-adenosyl-L-homocysteine + [protein]-Nomega,Nomega'-dimethyl-L-arginine
Class: Transferases > Transferring one-carbon groups > Methyltransferases
Synonyms: At4g31120, Hsl7, Janus kinase-binding protein 1, PRMT15, PRMT5, PRMT7, PRMT9, Skb1

Protein in Homo sapiens: PRMT5 (O14744) [Rho 2001, Sakai 2015, Sohail 2015, Shilo 2013, Quan 2015, Gu 2012, Likhite 2015, Fan 2016, Zhu 2018, Sheng 2016, Li 2019, Wang 2018, Chatterjee 2019, Jain 2017, Favia 2019]; studied in [Branscombe 2001]; PRMT5 (O14744) (isoform PRMT5) [Lacroix 2008, Zhou 2010, Gonsalvez 2007, Antonysamy 2012]; PRMT9 (Q6P2P2) (isoform PRMT9) [Hadjikyriacou 2015]; PRMT5 (O14744) (multiple PRMT5 splice variants are found in human cells) [Stopa 2015]
Natural substrates and products in Homo sapiens: 2 S-adenosyl-L-methionine + [histone H3R2]-L-arginine -> 2 S-adenosyl-L-homocysteine + [histone H3R2]-Nomega,Nomega'-dimethyl-L-arginine [Fan 2016]; 2 S-adenosyl-L-methionine + [SmD3 protein]-L-arginine -> 2 S-adenosyl-L-homocysteine + [SmD3 protein]-Nomega,Nomega'-dimethyl-L-arginine [Zhu 2018]; 2 S-adenosyl-L-methionine + [voltage-gated sodium channel NaV1.5]-L-arginine -> 2 S-adenosyl-L-homocysteine + [voltage-gated sodium channel NaV1.5]-Nomega,Nomega'-dimethyl-L-arginine (PRMT5, along with PRMT3, binds to and methylate the voltage-gated sodium channel NaV1.5) [Stopa 2015]; 2 S-adenosyl-L-methionine + [histone H3R2]-L-arginine -> 2 S-adenosyl-L-homocysteine + [histone H3R2]-Nomega,Nomega'-dimethyl-L-arginine (the enzyme (PRMT5) catalyse the formation of either activating H3R2me2s or repressive H3R8me2s and H4R3me2s marks as a part of epigenetic histone code) [Chatterjee 2019]; 2 S-adenosyl-L-methionine + [histone H3R8]-L-arginine -> 2 S-adenosyl-L-homocysteine + [histone H3R8]-Nomega,Nomega'-dimethyl-L-arginine (the enzyme (PRMT5) catalyse the formation of either activating H3R2me2s or repressive H3R8me2s and H4R3me2s marks as a part of epigenetic histone code) [Chatterjee 2019]; 2 S-adenosyl-L-methionine + [histone H4R3]-L-arginine -> 2 S-adenosyl-L-homocysteine + [histone H4R3]-Nomega,Nomega'-dimethyl-L-arginine (the enzyme (PRMT5) catalyse the formation of either activating H3R2me2s or repressive H3R8me2s and H4R3me2s marks as a part of epigenetic histone code) [Chatterjee 2019]; 2 S-adenosyl-L-methionine + [histone H4R3]-L-arginine -> 2 S-adenosyl-L-homocysteine + [histone H4R3]-Nomega,Nomega'-dimethyl-L-arginine (the enzyme (PRMT5) affects the levels of symmetric dimethylarginine at Arg3 on histone H4, leading to the repression of genes which are related to disease progression in lymphoma and leukemia. PRMT7-mediated monomethylation of histone H4 Arg17 regulates PRMT5 activity at Arg3 in the same protein) [Jain 2017]
Substrates and products in Homo sapiens: myelin basic protein methylated by PRMT5 contains monomethylated and dimethylated arginine residues [Rho 2001]; S-adenosyl-L-methionine + [GST-fibrillarin]-L-arginine -> S-adenosyl-L-homocysteine + [GST-fibrillarin]-Nomega-methyl-L-arginine (substrate is amino terminus of fibrillarin fused to glutathione S-transferase) [Rho 2001]; S-adenosyl-L-methionine + [GST-fibrillarin]-Nomega-methyl-L-arginine -> S-adenosyl-L-homocysteine + [GST-fibrillarin]-Nomega,Nomega'-dimethyl-L-arginine [Rho 2001]; S-adenosyl-L-methionine + [histone]-L-arginine -> S-adenosyl-L-homocysteine + [histone]-Nomega-methyl-L-arginine [Rho 2001]; S-adenosyl-L-methionine + [histone]-Nomega-methyl-L-arginine -> S-adenosyl-L-homocysteine + [histone]-Nomega,Nomega'-dimethyl-L-arginine [Rho 2001]; S-adenosyl-L-methionine + [myelin basic protein]-L-arginine -> S-adenosyl-L-homocysteine + [myelin basic protein]-Nomega-methyl-L-arginine [Rho 2001, Branscombe 2001]; S-adenosyl-L-methionine + [myelin basic protein]-Nomega-methyl-L-arginine -> S-adenosyl-L-homocysteine + [myelin basic protein]-Nomega,Nomega'-dimethyl-L-arginine [Rho 2001]; S-adenosyl-L-methionine + [GST-GAR]-L-arginine -> S-adenosyl-L-homocysteine + [GST-GAR]-Nomega-methyl-L-arginine [Branscombe 2001]; S-adenosyl-L-methionine + [GST-GAR]-Nomega-methyl-L-arginine -> S-adenosyl-L-homocysteine + [GST-GAR]-Nomega,Nomega'-dimethyl-L-arginine [Branscombe 2001]; S-adenosyl-L-methionine + [histone H2A]-L-arginine -> S-adenosyl-L-homocysteine + [histone H2A]-Nomega-methyl-L-arginine [Branscombe 2001]; S-adenosyl-L-methionine + [histone H2A]-Nomega-methyl-L-arginine -> S-adenosyl-L-homocysteine + [histone H2A]-Nomega,Nomega'-dimethyl-L-arginine [Branscombe 2001]; S-adenosyl-L-methionine + [myelin basic protein]-Nomega-methyl-L-arginine -> S-adenosyl-L-homocysteine + [myelin basic protein]-Nomega,Nomega'-dimethyl-L-arginine (product: methylation leads to omega-NG-monomethylarginine and and symmetric omega-NG,NG-dimethylarginine residues, no formation of asymmetric dimethylarginine residues) [Branscombe 2001]; 2 S-adenosyl-L-methionine + [histone H3]-L-arginine -> 2 S-adenosyl-L-homocysteine + [histone H3]-Nomega,Nomega'-dimethyl-L-arginine (product: isoform PRMT5 bound to nuclear protein COPR5 methylates histone histone H3 at residue R8. Methylation of histone H4 is preferred over histone H3) [Lacroix 2008]; 2 S-adenosyl-L-methionine + [histone H4]-L-arginine -> 2 S-adenosyl-L-homocysteine + [histone H4]-Nomega,Nomega'-dimethyl-L-arginine (product: isoform PRMT5 bound to nuclear protein COPR5 methylates histone H4 at residue R3 preferentially when compared with histone H3) [Lacroix 2008]
Substrates and products in Homo sapiens: 2 S-adenosyl-L-methionine + [golgin GM130]-L-arginine -> 2 S-adenosyl-L-homocysteine + [golgin GM130]-Nomega,Nomega'-dimethyl-L-arginine (product: overall reaction) [Zhou 2010]; 2 S-adenosyl-L-methionine + [splicing factor SF3B2]-L-arginine -> 2 S-adenosyl-L-homocysteine + [splicing factor SF3B2]-Nomega,Nomega'-dimethyl-L-arginine (product: overall reaction, isoform PRMT9 symmetrically dimethylates arginine residues on splicing factor SF3B2. A peptide containing the methylatable Arg508 of SF3B2 is not recognized by PRMT9 in vitro. Amino acid substitutions of residues surrounding Arg508 have no great effect on PRMT9 recognition of SF3B2, but moving the arginine residue within this sequence abolishes methylation) [Hadjikyriacou 2015]; isoform PRMT9 poorly methylates PRMT5 substrate GST-GAR [Hadjikyriacou 2015]; 2 S-adenosyl-L-methionine + [histone H4]-L-arginine -> 2 S-adenosyl-L-homocysteine + [histone H4]-Nomega,Nomega'-dimethyl-L-arginine (product: PRMT5 alone methylates both histone H4 and SmD3 proteins while PRMT5 complexed with p44 and pICln methylates SmD3 but not histone H4) [Gu 2012]; 2 S-adenosyl-L-methionine + [SmD3 protein]-L-arginine -> 2 S-adenosyl-L-homocysteine + [SmD3 protein]-Nomega,Nomega'-dimethyl-L-arginine (product: PRMT5 alone methylates both histone H4 and SmD3 proteins while PRMT5 complexed with p44 and pICln methylates SmD3 but not histone H4) [Gu 2012]; PRMT5 alone methylates both histone H4 and SmD3 proteins while PRMT5 complexed with p44 and pICln methylates SmD3 but not histone H4 [Gu 2012]; 2 S-adenosyl-L-methionine + [histone H4 peptide]-L-arginine -> 2 S-adenosyl-L-homocysteine + [histone H4 peptide]-Nomega,Nomega'-dimethyl-L-arginine (product: both PRMT5 alone and PRMT5 in complex with MEP50 are able to generate di-methylated H4 peptide product. The PRMT5:MEP50 complex consistently has a higher level of methyltransferase activity compared with PRMT5) [Antonysamy 2012]; PRMT5 has a nonprocessive enzymatic mechanism for peptide substrates [Antonysamy 2012]; 2 S-adenosyl-L-methionine + [D2 dopamine receptor]-L-arginine -> 2 S-adenosyl-L-homocysteine + [D2 dopamine receptor]-Nomega,Nomega'-dimethyl-L-arginine (recombinant fragment of the third intracellular loop of D2, corresponding to amino acid residues 211 to 241 fused to glutathione S-transferase. Residues Arg217 and Arg219 are key methylation sites within this region) [Likhite 2015]; 2 S-adenosyl-L-methionine + [DOP-3 receptor]-L-arginine -> 2 S-adenosyl-L-homocysteine + [DOP-3 receptor]-Nomega,Nomega'-dimethyl-L-arginine (recombinant fragment of the third intracellular loop of Caenorhabditis elegans DOP-3, amino acid residues 202 to 232 fused to GST. Residues Arg208 and Arg210 are key methylation sites within this region) [Likhite 2015]
Substrates and products in Homo sapiens: 2 S-adenosyl-L-methionine + [voltage-gated sodium channel NaV1.5]-L-arginine -> 2 S-adenosyl-L-homocysteine + [voltage-gated sodium channel NaV1.5]-Nomega,Nomega'-dimethyl-L-arginine [Stopa 2015]; 2 S-adenosyl-L-methionine + [histone H3R2]-L-arginine -> 2 S-adenosyl-L-homocysteine + [histone H3R2]-Nomega,Nomega'-dimethyl-L-arginine [Chatterjee 2019]; 2 S-adenosyl-L-methionine + [histone H3R8]-L-arginine -> 2 S-adenosyl-L-homocysteine + [histone H3R8]-Nomega,Nomega'-dimethyl-L-arginine [Chatterjee 2019]; 2 S-adenosyl-L-methionine + [histone H4R3]-L-arginine -> 2 S-adenosyl-L-homocysteine + [histone H4R3]-Nomega,Nomega'-dimethyl-L-arginine [Chatterjee 2019, Jain 2017]
Activators (+) in Homo sapiens: PRMT7 (PRMT7-mediated monomethylation of histone H4 Arg17 regulates PRMT5 activity at Arg3 in the same protein. Monomethylation at Arg-17 in histone H4 raises the general activity of PRMT5 with this substrate, but also ameliorates the low activity of PRMT5 at low substrate concentrations) [Jain 2017]
Inhibitors (-) in Homo sapiens: 3-(3,4-dihydroisoquinolin-2(1H)-yl)-N-(3-fluorophenyl)propanamide [Zhu 2018]; 3-(3,4-dihydroisoquinolin-2(1H)-yl)-N-[3-(trifluoromethoxy)phenyl]propanamide [Zhu 2018]; 3-(3,4-dihydroisoquinolin-2(1H)-yl)-N-[4-(trifluoromethyl)pyrimidin-2-yl]propanamide [Zhu 2018]; methyl 2-[2-(3,4-dihydroisoquinolin-2(1H)-yl)acetamido]benzoate [Zhu 2018]; methyl 2-[3-(3,4-dihydroisoquinolin-2(1H)-yl)propanamido]benzoate [Zhu 2018]; methyl 2-[4-(3,4-dihydroisoquinolin-2(1H)-yl)butanamido]benzoate [Zhu 2018]; N'-[3-(3,4-dihydroisoquinolin-2(1H)-yl)propanoyl]benzohydrazide [Zhu 2018]; N-(2-cyanophenyl)-3-(3,4-dihydroisoquinolin-2(1H)-yl)propanamide [Zhu 2018]; N-(3-acetylphenyl)-3-(3,4-dihydroisoquinolin-2(1H)-yl)propanamide [Zhu 2018]; N-(3-bromo-2-cyanophenyl)-3-(3,4-dihydroisoquinolin-2(1H)-yl)propanamide [Zhu 2018]; N-(3-bromophenyl)-3-(3,4-dihydroisoquinolin-2(1H)-yl)propanamide [Zhu 2018]; N-(3-chlorophenyl)-3-(3,4-dihydroisoquinolin-2(1H)-yl)propanamide [Zhu 2018]; N-[(2S)-3-(3,4-dihydro-2(1H)-isoquinolinyl)-2-hydroxypropyl]-6-(3-oxetanylamino)-4-pyrimidinecarboxamide (i.e. EPZ015666) [Zhu 2018]; S-adenosyl-L-homocysteine [Zhu 2018]; 1-(6-bromo-9-ethyl-9H-carbazol-3-yl)-N-[(2-methoxyphenyl)methyl]methanamine [Wang 2018]; 2-([[2-(benzyloxy)-1,4-dihydronaphthalen-1-yl]methyl]amino)-1-phenylethan-1-ol [Wang 2018]; 7-[(5R)-5-C-phenyl-beta-D-ribofuranosyl]-7H-pyrrolo[2,3-d]pyrimidin-4-amine [Wang 2018]; dehydrosinefungin [Wang 2018]; methyl 2-[2-[(6-methoxy-1H-benzimidazol-2-yl)sulfanyl]acetamido]benzoate [Wang 2018]; N-[(2S)-3-(3,4-dihydroisoquinolin-2(1H)-yl)-2-hydroxypropyl]-6-[(oxetan-3-yl)amino]pyrimidine-4-carboxamide [Wang 2018]
IC50 in Homo sapiens: 0.000047 mM for N-[(2S)-3-(3,4-dihydro-2(1H)-isoquinolinyl)-2-hydroxypropyl]-6-(3-oxetanylamino)-4-pyrimidinecarboxamide (pH and temperature not specified in the publication) [Zhu 2018]; 0.00056 mM for S-adenosyl-L-homocysteine (pH and temperature not specified in the publication) [Zhu 2018]; 0.00271 mM for N-(3-bromo-2-cyanophenyl)-3-(3,4-dihydroisoquinolin-2(1H)-yl)propanamide (pH and temperature not specified in the publication) [Zhu 2018]; 0.01812 mM for N-(3-bromophenyl)-3-(3,4-dihydroisoquinolin-2(1H)-yl)propanamide (pH and temperature not specified in the publication) [Zhu 2018]; 0.02555 mM for N-(2-cyanophenyl)-3-(3,4-dihydroisoquinolin-2(1H)-yl)propanamide (pH and temperature not specified in the publication) [Zhu 2018]; 0.03162 mM for methyl 2-[3-(3,4-dihydroisoquinolin-2(1H)-yl)propanamido]benzoate (pH and temperature not specified in the publication) [Zhu 2018]; 0.04213 mM for N-(3-chlorophenyl)-3-(3,4-dihydroisoquinolin-2(1H)-yl)propanamide (pH and temperature not specified in the publication) [Zhu 2018]; 0.04587 mM for 3-(3,4-dihydroisoquinolin-2(1H)-yl)-N-(3-fluorophenyl)propanamide (pH and temperature not specified in the publication) [Zhu 2018]; 0.05195 mM for N-(3-acetylphenyl)-3-(3,4-dihydroisoquinolin-2(1H)-yl)propanamide (pH and temperature not specified in the publication) [Zhu 2018]; 0.06 mM for methyl 2-[2-(3,4-dihydroisoquinolin-2(1H)-yl)acetamido]benzoate (pH and temperature not specified in the publication) [Zhu 2018]; 0.06295 mM for 3-(3,4-dihydroisoquinolin-2(1H)-yl)-N-[3-(trifluoromethoxy)phenyl]propanamide (pH and temperature not specified in the publication) [Zhu 2018]; 0.06987 mM for 3-(3,4-dihydroisoquinolin-2(1H)-yl)-N-[4-(trifluoromethyl)pyrimidin-2-yl]propanamide (pH and temperature not specified in the publication) [Zhu 2018]; 0.07254 mM for N'-[3-(3,4-dihydroisoquinolin-2(1H)-yl)propanoyl]benzohydrazide (pH and temperature not specified in the publication) [Zhu 2018]; 0.08789 mM for methyl 2-[4-(3,4-dihydroisoquinolin-2(1H)-yl)butanamido]benzoate (pH and temperature not specified in the publication) [Zhu 2018]; 0.000022 mM for N-[(2S)-3-(3,4-dihydroisoquinolin-2(1H)-yl)-2-hydroxypropyl]-6-[(oxetan-3-yl)amino]pyrimidine-4-carboxamide (pH and temperature not specified in the publication) [Wang 2018]; 0.000026 mM for 7-[(5R)-5-C-phenyl-beta-D-ribofuranosyl]-7H-pyrrolo[2,3-d]pyrimidin-4-amine (pH and temperature not specified in the publication) [Wang 2018]; 0.000035 mM for dehydrosinefungin (pH and temperature not specified in the publication) [Wang 2018]
IC50 in Homo sapiens: 0.00033 mM for methyl 2-[2-[(6-methoxy-1H-benzimidazol-2-yl)sulfanyl]acetamido]benzoate (pH and temperature not specified in the publication) [Wang 2018]; 0.000517 mM for 1-(6-bromo-9-ethyl-9H-carbazol-3-yl)-N-[(2-methoxyphenyl)methyl]methanamine (pH and temperature not specified in the publication) [Wang 2018]; 0.0028 mM for 2-([[2-(benzyloxy)-1,4-dihydronaphthalen-1-yl]methyl]amino)-1-phenylethan-1-ol (pH and temperature not specified in the publication) [Wang 2018]
KM in Homo sapiens: 0.000022 mM for S-adenosyl-L-methionine (isoform PRMT5, presence of 0.001 mM histone H4 peptide, 22°C, pH not specified in the publication) [Antonysamy 2012]; 0.001 mM for S-adenosyl-L-methionine (isoform PRMT5 in complex with MEP50, presence of 0.001 mM histone H4 peptide, 22°C, pH not specified in the publication) [Antonysamy 2012]; 0.0042 mM for [histone H4 peptide]-L-arginine (isoform PRMT5, presence of 0.01 mM S-adenosyl-L-methionine, 22°C, pH not specified in the publication) [Antonysamy 2012]; 0.0102 mM for [histone H4 peptide]-L-arginine (isoform PRMT5 in complex with MEP50,presence of 0.01 mM S-adenosyl-L-methionine, 22°C, pH not specified in the publication) [Antonysamy 2012]
Function in Homo sapiens: physiological function (isoform PRMT5 binds to a nuclear protein, called cooperator of PRMT5, i.e. COPR5. COPR5 modulates the substrate specificity of nuclear PRMT5-containing complexes, at least towards histones. Rcombinant COPR5 binds to the amino terminus of histone H4 and is required to recruit PRMT5 to reconstituted nucleosomes in vitro. COPR5 depletion in cells strongly reduces PRMT5 recruitment on chromatin at the PRMT5 target gene cyclin E1 in vivo) [Lacroix 2008]; physiological function (isoform PRMT5 interacts with candidate tumor suppressor gene RASSF1A. Coexpression of RASSF1A and PRMT5 leads to a redistribution of PRMT5 from the cytosol to stabilized microtubules, where RASSF1A and PRMT5 become colocalized. PRMT5 translocates to bundled microtubules on stabilization by RASSF1A expression) [Sakai 2015]; physiological function (isoform PRMT5 knockdown leads to an enlarged Giantin pattern, which is prevented by the expression of either original isoform PRMT5L or evolutionary emerged splice variant PRMT5S. Rescuing PRMT5S also increases the percentage of cells with an interphase Giantin pattern compacted at one end of the nucleus, consistent with its cell cycle-arresting effect, while rescuing PRMT5L increases that of the mitotic Giantin patterns of dynamically fragmented structures. Both isoforms also similarly regulate over a thousand genes particularly those involved in apoptosis and differentiation) [Sohail 2015]; physiological function (isoform PRMT5 interacts with the golgin GM130, and depletion of PRMT5 causes defects in Golgi ribbon formation. PRMT5 methylates N-terminal arginine residues in GM130, and such arginine methylation appears critical for Golgi apparatus ribbon formation) [Zhou 2010]; physiological function (knockdown of isoform PRMT5 results in a reduction in symmetric dimethyl arginine modifcation of the SM protein set of small nuclear ribonucleoproteins. A similar effect is observed when cells are treated with siRNAs targeting methylosome protein MEP50. Isoform PRMT7, EC 2.1.1.321, knockdown also causes a reduction in Sm protein symmetric dimethylarginine modification. Double depletion of both PRMT5 and PRMT7 does not disrupt the modification to a greater extent than either single depletion alone. PRMT7 is not able to restore symmetric dimethylarginine modification of the Sm proteins in cells that are depleted of PRMT5. Cytoplasmic small nuclear ribonucleoprotein assembly requires the activities of both PRMT5 and PRMT7, and Sm protein symmetric dimethylarginine modification is primarily required for cytoplasmic small nuclear ribonucleoprotein assembly) [Gonsalvez 2007]
Function in Homo sapiens: physiological function (isoform PRMT5 is down-regulated by amyloid-beta in primary neurons and SH-SY5Y cells, and this is associated with the up-regulation of the PRMT5 target protein E2F-1. Knockdown of PRMT5 in SH-SY5Y cells over-expressing the Swedish mutant form of human amyloid-beta precursor protein causes activation of E2F-1/p53/Bax, NF-kappaB, and GSK-3beta pathways, which coincides with increased apoptosis. Co-depletion of E2F-1 reduces the activation of p53/Bax, NF-kappaB, and GSK-3beta, and limits cell apoptosis) [Quan 2015]; physiological function (both PRMT5 alone and PRMT5 in complex with MEP50 are able to generate di-methylated H4 peptide product. The PRMT5:MEP50 complex consistently has a higher level of methyltransferase activity compared with PRMT5) [Antonysamy 2012]; physiological function (the enzyme (PRMT5) is essential for IFN-gamma induced, CIITA-dependent MHC II transactivation by promoting histone H3R2 methylation in macrophages. Over-expression of PRMT5 potentiates IFN-gamma induced activation of MHC II transcription in an enzyme activity-dependent manner. Pathophysiologically relevant role for PRMT5 in MHC II transactivation in macrophages) [Fan 2016]; drug target (the enzyme is a promising therapeutic target for human cancer) [Zhu 2018]; physiological function (WD repeat domain 77 (WDR77), also known as p44 forms a stoichiometric complex with PRMT5. The PRMT5/p44 complex is required for cellular proliferation of lung and prostate epithelial cells during earlier stages of development and is re-activated during prostate and lung tumorigenesis. PRMT5 and p44 regulate expression of a specific set of genes encoding growth and anti-growth factors, including receptor tyrosine kinases and antiproliferative proteins. Genes whose expression is suppressed by PRMT5 and p44 encode anti-growth factors and inhibit cell growth when ectopically expressed. Genes whose expression is enhanced by PRMT5 and p44 encode growth factors and increased cell growth when expressed. Altered expression of target genes is associated with reactivation of PRMT5 and p44 during lung tumorigenesis) [Sheng 2016]; physiological function (in stem cells, PRMT5 is only required for proliferation, and not pluripotency, through methylation of the cell cycle-regulated p57. In keratinocyte differentiation involucrin gene expression is partially controlled by PKC-delta suppression of PRMT5. In the human osteosarcoma cell line U2OS, PRMT5, Strap and p53 form a complex in response to DNA damage) [Stopa 2015]
Function in Homo sapiens: physiological function (PRMT5 and PRMT1 are involved in the interaction between CFLARL (a CASP8 and FADD-like apoptosis regulator) and the E3 ligase ITCH. The PRMT5 silencing and PRMT1 overexpression enhance the interaction between CFLARL and ITCH, leading to an altered ubiquitination level and, eventually, the degradation of CFLARL) [Li 2019]; drug target (targeting PRMT5 offers a great opportunity to combat cancer in an efficient and selective way) [Wang 2018]; physiological function (the enzyme (PRMT5) is a major enzyme responsible for symmetric dimethylation of arginine residues on both histone and non-histone proteins, regulating many biological pathways in mammalian cells) [Wang 2018]; physiological function (the enzyme (PRMT5) is involved in tumour initiation, progression, invasion, metastasis as well as poor prognosis in cancer. Increased expression of PRMT5-MEP50 is correlated with the growth of cancer cells) [Chatterjee 2019]; physiological function the protein arginine methyltransferases 1 and 5 affect Myc properties in glioblastoma stem cells. Myc associates with both PRMT1 and PRMT5 being differentially dimethylated. Symmetric (S) by PRMT1 dimethylation protects Myc from degradation, while asymmetric (AS) dimethylation by PRMT5 allows Myc proper turnover. We hypothesize S-Myc as typical of aggressive glioblastoma stem cells, as S-Myc/AS-Myc ratio decreases in differentiating, less aggressive, cells [Favia 2019]
Expression in Homo sapiens: down-regulated (PRMT5 expression is down-regulated in senescent and H2O2-treated macrophages rendering ineffectual induction of MHC II transcription by IFN-gamma) [Fan 2016]; down-regulated (curcumin downregulates the PRMT5 expression. Curcumin-mediated signalling events are responsible for its anti-oncogene action against PRMT5) [Chatterjee 2019]
Localisation in Homo sapiens: cytoplasm (predominant localization) [Rho 2001]; cytosol [Sakai 2015]; microtubule (coexpression of candidate tumor suppressor gene RASSF1A and PRMT5 leads to a redistribution of PRMT5 from the cytosol to stabilized microtubules) [Sakai 2015]; Golgi apparatus (original isoform PRMT5L mainly colocalizes with Giantin, a Golgi marker) [Sohail 2015]; evolutionarily emerged splice variant PRMT5S is distributed all over the cell. The isoforms are differentially expressed during neuronal or dendritic cell differentiation, and their ectopic expression shows an opposite effect on dendritic cell differentiation [Sohail 2015]; Golgi apparatus (isoform PRMT5 localizes to the Golgi apparatus and forms complexes with several components involved in Golgi apparatus ribbon formation and vesicle tethering. PRMT5 interacts with the golgin GM130) [Zhou 2010]; cytoplasm (high levels of cytoplasmic PRMT5 are detected in 20.5% of non-small cell lung carcinomas and in 16.5% of pulmonary neuroendocrine tumors) [Shilo 2013]; nucleus (high levels of nuclear PRMT5 are detected in 38.0% of non-small cell lung carcinomas and 24.0% of pulmonary neuroendocrine tumors) [Shilo 2013]; cytoplasm [Hadjikyriacou 2015]; cytoplasm (isoform PRMT5 and p44/MED50/WD45/WDR77 colocalize in the cytoplasm, and both are required for the growth of prostate cancer cells in an PRMT5 methyltransferase activity-dependent manner) [Gu 2012]; presence of three nuclear exclusion signals in the PRMT5 protein [Gu 2012]; nucleus (isoform PRMT5 in the nucleus inhibits cell growth in a methyltransferase activity-independent manner) [Gu 2012]
Source tissue in Homo sapiens: HEK-293T cell [Rho 2001, Favia 2019]; HeLa cell [Branscombe 2001, Zhou 2010, Gonsalvez 2007]; HEK-293 cell [Sakai 2015]; commercial preparation [Sohail 2015]; lung (lung carcinoma) [Shilo 2013]; SH-SY5Y cell [Quan 2015]; prostate cancer cell [Gu 2012]; THP-1 cell [Fan 2016]; KARPAS-422 cell [Zhu 2018]; MV4-11 cell [Zhu 2018, Wang 2018]; Pfeiffer cell [Zhu 2018]; SU-DHL-4 cell [Zhu 2018]; A-549 cell [Sheng 2016, Chatterjee 2019]; PC-14 cell [Sheng 2016]; keratinocyte [Stopa 2015]; osteosarcoma cell line [Stopa 2015]; U2-OS cell [Stopa 2015]; lung cancer cell [Li 2019]; A-375 cell [Wang 2018]; MCF-7 cell [Wang 2018, Chatterjee 2019]; Th1 cell [Wang 2018]; Th2 cell [Wang 2018]
Variants in Homo sapiens: DELTA365-369 (deletion of the sequence GAGRG, residues 365-369 in the -adenosyl-L-methionine-binding motif I, leads to dramatic reduction in catalytic activity) [Branscombe 2001]; D258G (mutation mimics type I enzymes, complete loss of activity) [Hadjikyriacou 2015]; G260E (mutation mimics isoform PRMT7, complete loss of activity) [Hadjikyriacou 2015]; construction of deletion mutant, in which the TPR motif or the N terminus is missing, and two C-terminal mutants. No activity is observed with any of the mutants [Hadjikyriacou 2015]
Subunits in Homo sapiens: dimer (2 * 72000, SDS-PAGE) [Rho 2001]; monomer (1 * 72000, SDS-PAGE) [Rho 2001]; PRMT5 forms distinct homooligomeric complexes, including a dimer and tetramer. The PRMT5 homo-oligomers are dissociated into a monomer in the presence of a reducing agent, whereas a monomer, dimer, and multimer are detected in the absence or at low concentrations of a reducing agent [Rho 2001]; tetramer (4 * 72000, SDS-PAGE) [Rho 2001]
Molecular weight in Homo sapiens: 68000 Da (sedimentation analysis) [Rho 2001]; 72000 Da (1 * 72000, SDS-PAGE) [Rho 2001]; 72000 Da (2 * 72000, SDS-PAGE) [Rho 2001]; 72000 Da (4 * 72000, SDS-PAGE) [Rho 2001]; 158000 Da (sedimentation analysis) [Rho 2001]; 240000 Da (sedimentation analysis) [Rho 2001]
Crystal structure in Homo sapiens: in a structural model, the carboxylate group of the position 4 Asp258 points away from the substrate arginine, possibly to coordinate the binding of one or both of the two lysine residues adjacent to the methylated arginine in the FKRKY sequence of substrate SF3B2 [Hadjikyriacou 2015]; crystal structure of isoform PRMT5 in complex with methylosome protein MEP50, bound to an S-adenosylmethionine analog and a peptide substrate derived from histone H4 [Antonysamy 2012]
Cloning in Homo sapiens: expression in Escherichia coli [Rho 2001, Hadjikyriacou 2015, Likhite 2015]
Application in Homo sapiens: medicine (abundant expression of isoform PRMT5 and its symmetric methylation mark H4R3 in lung carcinoma but not in non-neoplastic human pulmonary alveolar and bronchial epithelial cell lines. More than two thirds of lung tumors express PRMT5. High levels of cytoplasmic PRMT5 are detected in 20.5% of non-small cell lung carcinomas and in 16.5% of pulmonary neuroendocrine tumors. High levels of nuclear PRMT5 are detected in 38.0% of non-small cell lung carcinomas and 24.0% of pulmonary neuroendocrine tumors. Cytoplasmic PRMT5 is associated with high grade in both non-small cell lung carcinomas and pulmonary pulmonary neuroendocrine tumors, while nuclear PRMT5 is more frequent in carcinoid tumors) [Shilo 2013]; medicine (PRMT5 localizes in the nucleus in benign prostate epithelium, whereas it localizes in the cytoplasm in prostate premalignant and cancer tissues) [Gu 2012]; medicine (PRMT1 and PRMT5 have opposing effects on chemotherapeutic agent-mediated apoptosis in lung cancer cells. The identification of PRMT5 and PRMT1 as CFLARL regulators involved in cellular apoptosis may help in developing new strategies to increase the sensitivity of cancer cells to chemotherapy, which may eventually benefit lung cancer treatments) [Li 2019]
Names used in Homo sapiens: Skb1 [Rho 2001]; Janus kinase-binding protein 1 [Branscombe 2001]; PRMT5 [Sakai 2015, Sohail 2015, Quan 2015, Gu 2012, Fan 2016, Zhu 2018, Sheng 2016, Stopa 2015, Li 2019, Wang 2018, Jain 2017]; PRMT9 [Hadjikyriacou 2015]; protein arginine methyltransferase 5 [Zhu 2018, Sheng 2016, Wang 2018, Favia 2019]; Jak-binding protein 1 [Stopa 2015]; JBP1 [Stopa 2015]

References:
[Rho 2001] Rho, J.; Choi, S.; Seong, Y.R.; Cho, W.K.; Kim, S.H.; Im, D.S. PRMT5, which forms distinct homo-oligomers, is a member of the protein-arginine methyltransferase family (2001), J. Biol. Chem., 276, 11393-11401.
[Branscombe 2001] Branscombe, T.L.; Frankel, A.; Lee, J.H.; Cook, J.R.; Yang, Z.; Pestka, S.; Clarke, S. PRMT5 (Janus kinase-binding protein 1) catalyzes the formation of symmetric dimethylarginine residues in proteins (2001), J. Biol. Chem., 276, 32971-32976.
[Lacroix 2008] Lacroix, M.; Messaoudi, S.E.; Rodier, G.; Le Cam, A.; Sardet, C.; Fabbrizio, E. The histone-binding protein COPR5 is required for nuclear functions of the protein arginine methyltransferase PRMT5 (2008), EMBO Rep., 9, 452-458.
[Sakai 2015] Sakai, N.; Saito, Y.; Fujiwara, Y.; Shiraki, T.; Imanishi, Y.; Koshimizu, T.A.; Shibata, K. Identification of protein arginine N-methyltransferase 5 (PRMT5) as a novel interacting protein with the tumor suppressor protein RASSF1A (2015), Biochem. Biophys. Res. Commun., 467, 778-784.
[Sohail 2015] Sohail, M.; Zhang, M.; Litchfield, D.; Wang, L.; Kung, S.; Xie, J. Differential expression, distinct localization and opposite effect on Golgi structure and cell differentiation by a novel splice variant of human PRMT5 (2015), Biochim. Biophys. Acta, 1853, 2444-2452.
[Zhou 2010] Zhou, Z.; Sun, X.; Zou, Z.; Sun, L.; Zhang, T.; Guo, S.; Wen, Y.; Liu, L.; Wang, Y.; Qin, J.; Li, L.; Gong, W.; Bao, S. PRMT5 regulates Golgi apparatus structure through methylation of the golgin GM130 (2010), Cell Res., 20, 1023-1033.
[Shilo 2013] Shilo, K.; Wu, X.; Sharma, S.; Welliver, M.; Duan, W.; Villalona-Calero, M.; Fukuoka, J.; Sif, S.; Baiocchi, R.; Hitchcock, C.L.; Zhao, W.; Otterson, G.A. Cellular localization of protein arginine methyltransferase-5 correlates with grade of lung tumors (2013), Diagn. Pathol., 8, 201.
[Hadjikyriacou 2015] Hadjikyriacou, A.; Yang, Y.; Espejo, A.; Bedford, M.T.; Clarke, S.G. Unique features of human protein arginine methyltransferase 9 (PRMT9) and its substrate RNA splicing Factor SF3B2 (2015), J. Biol. Chem., 290, 16723-16743.
[Gonsalvez 2007] Gonsalvez, G.B.; Tian, L.; Ospina, J.K.; Boisvert, F.M.; Lamond, A.I.; Matera, A.G. Two distinct arginine methyltransferases are required for biogenesis of Sm-class ribonucleoproteins (2007), J. Cell Biol., 178, 733-740.
[Quan 2015] Quan, X.; Yue, W.; Luo, Y.; Cao, J.; Wang, H.; Wang, Y.; Lu, Z. The protein arginine methyltransferase PRMT5 regulates Abeta-induced toxicity in human cells and Caenorhabditis elegans models of Alzheimers disease (2015), J. Neurochem., 134, 969-977.
[Gu 2012] Gu, Z.; Li, Y.; Lee, P.; Liu, T.; Wan, C.; Wang, Z. Protein arginine methyltransferase 5 functions in opposite ways in the cytoplasm and nucleus of prostate cancer cells (2012), PLoS ONE, 7, e44033.
[Antonysamy 2012] Antonysamy, S.; Bonday, Z.; Campbell, R.M.; Doyle, B.; Druzina, Z.; Gheyi, T.; Han, B.; Jungheim, L.N.; Qian, Y.; Rauch, C.; Russell, M.; Sauder, J.M.; Wasserman, S.R.; Weichert, K.; Willard, F.S.; Zhang, A.; Emtage, S. Crystal structure of the human PRMT5:MEP50 complex (2012), Proc. Natl. Acad. Sci. USA, 109, 17960-17965.
[Likhite 2015] Likhite, N.; Jackson, C.A.; Liang, M.S.; Krzyzanowski, M.C.; Lei, P.; Wood, J.F.; Birkaya, B.; Michaels, K.L.; Andreadis, S.T.; Clark, S.D.; Yu, M.C.; Ferkey, D.M. The protein arginine methyltransferase PRMT5 promotes D2-like dopamine receptor signaling (2015), Sci. Signal., 8, ra115.
[Fan 2016] Fan, Z.; Kong, X.; Xia, J.; Wu, X.; Li, H.; Xu, H.; Fang, M.; Xu, Y. The arginine methyltransferase PRMT5 regulates CIITA-dependent MHC II transcription (2016), Biochim. Biophys. Acta, 1859, 687-696 .
[Zhu 2018] Zhu, K.; Song, J.L.; Tao, H.R.; Cheng, Z.Q.; Jiang, C.S.; Zhang, H. Discovery of new potent protein arginine methyltransferase 5 (PRMT5) inhibitors by assembly of key pharmacophores from known inhibitors (2018), Bioorg. Med. Chem. Lett., 28, 3693-3699 .
[Sheng 2016] Sheng, X.; Wang, Z. Protein arginine methyltransferase 5 regulates multiple signaling pathways to promote lung cancer cell proliferation (2016), BMC Cancer, 16, 567 .
[Stopa 2015] Stopa, N.; Krebs, J.E.; Shechter, D. The PRMT5 arginine methyltransferase many roles in development, cancer and beyond (2015), Cell. Mol. Life Sci., 72, 2041-2059 .
[Li 2019] Li, M.; An, W.; Xu, L.; Lin, Y.; Su, L.; Liu, X. The arginine methyltransferase PRMT5 and PRMT1 distinctly regulate the degradation of anti-apoptotic protein CFLARL in human lung cancer cells (2019), J. Exp. Clin. Cancer Res., 38, 64 .
[Wang 2018] Wang, Y.; Hu, W.; Yuan, Y. Protein arginine methyltransferase 5 (PRMT5) as an anticancer target and its inhibitor discovery (2018), J. Med. Chem., 61, 9429-9441 .
[Chatterjee 2019] Chatterjee, B.; Ghosh, K.; Suresh, L.; Kanade, S. Curcumin ameliorates PRMT5-MEP50 arginine methyltransferase expression by decreasing the Sp1 and NF-YA transcription factors in the A549 and MCF-7 cells (2019), Mol. Cell. Biochem., 455, 73-90 .
[Jain 2017] Jain, K.; Jin, C.; Clarke, S. Epigenetic control via allosteric regulation of mammalian protein arginine methyltransferases (2017), Proc. Natl. Acad. Sci. USA, 114, 10101-10106 .
[Favia 2019] Favia, A.; Salvatori, L.; Nanni, S.; Iwamoto-Stohl, L.; Valente, S.; Mai, A.; Scagnoli, F.; Fontanella, R.; Totta, P.; Nasi, S.; Illi, B. The protein arginine methyltransferases 1 and 5 affect Myc properties in glioblastoma stem cells (2019), Sci. Rep., 9, 15925 .